Malondialdehyde (part 4 of 8)
Mus musculus, Comparative Toxicogenomics Database, MeSH D008315

- [Glutamic Acid affects lipid catabolic process] which results in increased abundance of Malondialdehyde, in Hippocampus, Neurons, Cell Line (PMID 31698019)
- [glycidamide affects lipid catabolic process] which results in increased abundance of Malondialdehyde, in Sertoli Cells, Cell Line (PMID 28067054, 32632975)
- [glycidamide affects lipid catabolic process] which results in increased abundance of Malondialdehyde, in Leydig Cells, Cell Line (PMID 28067054)
- Guanabenz inhibits the reaction [[Acetaminophen results in increased lipid catabolic process] which results in increased abundance of Malondialdehyde], in Liver (PMID 31524377)
- hesperetin inhibits the reaction [[lipopolysaccharide, E coli O55-B5 affects lipid catabolic process] which results in increased abundance of Malondialdehyde], in Lung (PMID 32762101)
- [HNK-102 affects lipid catabolic process] which results in decreased abundance of Malondialdehyde, in Liver (PMID 28078916)
- [HNK-102 affects lipid catabolic process] which results in decreased abundance of Malondialdehyde, in Brain (PMID 28078916)
- [HNK-102 affects lipid catabolic process] which results in decreased abundance of Malondialdehyde, in Kidney (PMID 28078916)
- Hydrogen inhibits the reaction [[Chlorpyrifos affects lipid catabolic process] which results in increased abundance of Malondialdehyde], in Liver (PMID 32955216)
- [[Hydrogen Peroxide co-treated with TNFSF11 protein] affects lipid catabolic process] which affects the abundance of Malondialdehyde, in RAW 264.7 Cells (PMID 33754447)
- Irbesartan inhibits the reaction [[Acetaminophen affects lipid catabolic process] which results in increased abundance of Malondialdehyde], in Liver (PMID 31967706)
- [[Iron-Dextran Complex results in increased abundance of Iron] which affects lipid catabolic process] which results in increased abundance of Malondialdehyde, in Liver (PMID 33393188)
- isoborneol inhibits the reaction [[Ceruletide affects lipid catabolic process] which results in increased abundance of Malondialdehyde], in Pancreas (PMID 33166053)
- [Isoflurane affects lipid catabolic process] which results in increased abundance of Malondialdehyde, in Hippocampus, Neurons, Cell Line, Transformed (PMID 32663520)
- [Isoniazid affects lipid catabolic process] which results in increased abundance of Malondialdehyde, in Ovary (PMID 33771660)
- Ketoconazole promotes the reaction [[gelsemine affects lipid catabolic process] which results in increased abundance of Malondialdehyde], in Brain (PMID 34627953)
- Ketoconazole promotes the reaction [[gelsemine affects lipid catabolic process] which results in increased abundance of Malondialdehyde], in Liver (PMID 34627953)
- [lanthanum chloride affects lipid catabolic process] which results in increased abundance of Malondialdehyde, in Testis (PMID 33098623)
- [[lead acetate co-treated with Lead] affects lipid catabolic process] which results in increased abundance of Malondialdehyde, in Testis (PMID 34508822)
- Levodopa inhibits the reaction [[1-Methyl-4-phenyl-1,2,3,6-tetrahydropyridine affects lipid catabolic process] which results in increased abundance of Malondialdehyde], in Hippocampus (PMID 33368846)
- limonin inhibits the reaction [[Benzo(a)pyrene results in increased lipid catabolic process] which results in increased abundance of Malondialdehyde] (PMID 31702096)
- Linagliptin inhibits the reaction [[Cisplatin affects lipid catabolic process] which results in increased abundance of Malondialdehyde], in Hippocampus (PMID 32567747)
- [lipopolysaccharide, E coli O55-B5 affects lipid catabolic process] which results in increased abundance of Malondialdehyde, in Lung (PMID 32762101)
- [lipopolysaccharide, E coli O55-B5 affects lipid catabolic process] which results in increased abundance of Malondialdehyde, in RAW 264.7 Cells (PMID 33974900)
- [lipopolysaccharide, Escherichia coli O111 B4 results in increased lipid catabolic process] which results in increased abundance of Malondialdehyde, in Lung (PMID 30924981)
- [lipopolysaccharide, Escherichia coli O111 B4 results in increased lipid catabolic process] which results in increased abundance of Malondialdehyde, in Liver, Mitochondria (PMID 27171376)
- [Lipopolysaccharides affects lipid catabolic process] which results in increased abundance of Malondialdehyde, in Kidney (PMID 32687258, 35098763)
- [Lipopolysaccharides affects lipid catabolic process] which results in increased abundance of Malondialdehyde, in Lung (PMID 31860763)
- [Lipopolysaccharides affects lipid catabolic process] which results in increased abundance of Malondialdehyde, in Spleen (PMID 35098763)
- [Lipopolysaccharides affects lipid catabolic process] which results in increased abundance of Malondialdehyde, in Prefrontal Cortex (PMID 33038329)
- [Lipopolysaccharides affects lipid catabolic process] which results in increased abundance of Malondialdehyde, in Hippocampus (PMID 33038329)
- [[Lipopolysaccharides co-treated with Galactosamine] affects lipid catabolic process] which results in increased abundance of Malondialdehyde, in Liver (PMID 32453893)
- [Lipopolysaccharides results in increased lipid catabolic process] which results in increased abundance of Malondialdehyde, in Lung (PMID 11818323)
- Lycopene inhibits the reaction [[Atrazine affects lipid catabolic process] which results in increased abundance of Malondialdehyde], in Kidney (PMID 30360616)
- [Malathion affects lipid catabolic process] which results in increased abundance of Malondialdehyde, in T-Lymphocytes (PMID 32120800)
- Melatonin inhibits the reaction [[Radon affects lipid catabolic process] which results in increased abundance of Malondialdehyde], in Lung (PMID 33107683)
- [[Methionine deficiency co-treated with Choline deficiency] affects lipid catabolic process] which results in increased abundance of Malondialdehyde, in Liver (PMID 32220030)
- [Methylmercury Compounds affects lipid catabolic process] which results in increased abundance of Malondialdehyde, in Serum (PMID 34670124)
- Muscimol inhibits the reaction [[Ethanol results in increased lipid catabolic process] which results in increased abundance of Malondialdehyde], in Hepatocytes (PMID 29044621)
- [Nanotubes, Carbon affects lipid catabolic process] which results in increased abundance of Malondialdehyde, in Islets of Langerhans (PMID 29658312)
- naringin inhibits the reaction [[Nanotubes, Carbon affects lipid catabolic process] which results in increased abundance of Malondialdehyde], in Islets of Langerhans (PMID 29658312)
- [neodymium oxide affects lipid catabolic process] which results in increased abundance of Malondialdehyde, in Hippocampus (PMID 33938091)
- NFE2L2 protein affects the reaction [puerarin inhibits the reaction [[1-Methyl-4-phenylpyridinium affects lipid catabolic process] which results in increased abundance of Malondialdehyde]], in Mesencephalon (PMID 32763437)
- NFE2L2 protein affects the reaction [SMARCA4A protein inhibits the reaction [[Glucose affects lipid catabolic process] which results in increased abundance of Malondialdehyde]], in Podocytes, Cell Line, Transformed (PMID 33270355)
- NFE2L2 protein affects the reaction [trilobatin inhibits the reaction [[Isoflurane affects lipid catabolic process] which results in increased abundance of Malondialdehyde]], in Hippocampus, Neurons, Cell Line, Transformed (PMID 32663520)
- Niacin inhibits the reaction [[Rotenone affects lipid catabolic process] which results in increased abundance of Malondialdehyde], in Brain (PMID 31820278)
- [nickel chloride affects lipid catabolic process] which results in increased abundance of Malondialdehyde, in Liver (PMID 34921910)
- Nicorandil inhibits the reaction [[Folic Acid affects lipid catabolic process] which results in increased abundance of Malondialdehyde], in Kidney (PMID 33404076)
- Nicotine inhibits the reaction [[Carbon Tetrachloride affects lipid catabolic process] which results in increased abundance of Malondialdehyde], in Liver (PMID 35411647)
- nilotinib inhibits the reaction [[Folic Acid results in increased lipid catabolic process] which results in increased abundance of Malondialdehyde], in Kidney (PMID 31593741)
- Nimodipine inhibits the reaction [[Dibutyl Phthalate results in increased lipid catabolic process] which results in increased abundance of Malondialdehyde], in Hippocampus (PMID 30776390)
- N-(oxo-5,6-dihydrophenanthridin-2-yl)-N,N-dimethylacetamide hydrochloride inhibits the reaction [[APC protein affects lipid catabolic process] which affects the abundance of Malondialdehyde], in Intestines (PMID 15063141)
- N-(oxo-5,6-dihydrophenanthridin-2-yl)-N,N-dimethylacetamide hydrochloride inhibits the reaction [[Lipopolysaccharides results in increased lipid catabolic process] which results in increased abundance of Malondialdehyde], in Lung (PMID 11818323)
- Oils, Volatile inhibits the reaction [[Bleomycin affects lipid catabolic process] which results in increased abundance of Malondialdehyde], in Lung (PMID 28850077)
- Ondansetron promotes the reaction [[Diclofenac results in increased lipid catabolic process] which results in increased abundance of Malondialdehyde], in Kidney (PMID 31332906)
- [Ovalbumin affects lipid catabolic process] which results in increased abundance of Malondialdehyde, in Lung (PMID 33146439)
- [Palmitic Acid affects lipid catabolic process] which results in increased abundance of Malondialdehyde, in Hepatocytes, Cells, Cultured (PMID 32905826)
- [Paraquat affects lipid catabolic process] which results in increased abundance of Malondialdehyde, in Lung (PMID 28090784, 30571954, 30744607)
- [Paraquat affects lipid catabolic process] which results in increased abundance of Malondialdehyde, in Kidney (PMID 30562684)
- [Paraquat affects lipid catabolic process] which results in increased abundance of Malondialdehyde, in Liver (PMID 28090784)
- [Paraquat affects lipid catabolic process] which results in increased abundance of Malondialdehyde, in Brain (PMID 28090784)
- [Paraquat results in increased lipid catabolic process] which results in increased abundance of Malondialdehyde, in Testis (PMID 31911963)
- PARP1 protein affects the reaction [[Lipopolysaccharides results in increased lipid catabolic process] which results in increased abundance of Malondialdehyde], in Lung (PMID 11818323)
- [Particulate Matter affects lipid catabolic process] which results in increased abundance of Malondialdehyde, in Substantia Nigra (PMID 33823232)
- [Pentylenetetrazole affects lipid catabolic process] which results in increased abundance of Malondialdehyde, in Prefrontal Cortex (PMID 32450180)
- [Pentylenetetrazole affects lipid catabolic process] which results in increased abundance of Malondialdehyde, in Hippocampus (PMID 32450180)
- [Pentylenetetrazole affects lipid catabolic process] which results in increased abundance of Malondialdehyde, in Thalamus (PMID 32450180)
- [phenylhydrazine results in increased lipid catabolic process] which results in increased abundance of Malondialdehyde, in Liver (PMID 31323261)
- Phloretin inhibits the reaction [[[sodium arsenite co-treated with Arsenic] affects lipid catabolic process] which results in increased abundance of Malondialdehyde], in Testis (PMID 33410021)
- Pioglitazone inhibits the reaction [[[Cadmium Chloride results in increased abundance of Cadmium] which affects lipid catabolic process] which results in increased abundance of Malondialdehyde], in Hippocampus (PMID 32735850)
- Plant Extracts inhibits the reaction [[Acetaminophen affects lipid catabolic process] which results in increased abundance of Malondialdehyde], in Liver (PMID 32677766)
- Plant Extracts inhibits the reaction [[Chlorpyrifos affects lipid catabolic process] which results in increased abundance of Malondialdehyde], in B-Lymphocytes (PMID 32120800)
- Plant Extracts inhibits the reaction [[Dietary Fats results in increased lipid catabolic process] which results in increased abundance of Malondialdehyde], in Serum (PMID 31472226)
- Plant Extracts inhibits the reaction [[Dietary Fats results in increased lipid catabolic process] which results in increased abundance of Malondialdehyde], in Liver (PMID 31472226)
- Plant Extracts inhibits the reaction [[Malathion affects lipid catabolic process] which results in increased abundance of Malondialdehyde], in T-Lymphocytes (PMID 32120800)
- Polyphenols inhibits the reaction [[Chlorpyrifos affects lipid catabolic process] which results in increased abundance of Malondialdehyde], in B-Lymphocytes (PMID 32120800)
- Polyphenols inhibits the reaction [[Malathion affects lipid catabolic process] which results in increased abundance of Malondialdehyde], in T-Lymphocytes (PMID 32120800)
- [pralidoxime affects lipid catabolic process] which results in decreased abundance of Malondialdehyde, in Brain (PMID 28078916)
- protocatechuic acid inhibits the reaction [[sodium arsenite affects lipid catabolic process] which results in increased abundance of Malondialdehyde], in Cerebral Cortex (PMID 33497687)
- pterostilbene inhibits the reaction [[sodium arsenite affects lipid catabolic process] which results in increased abundance of Malondialdehyde], in Epidermal Cells, Cell Line (PMID 31139082)
- PTGES2 protein affects the reaction [[Acetaminophen results in increased lipid catabolic process] which results in increased abundance of Malondialdehyde], in Liver (PMID 31444509)
- puerarin inhibits the reaction [[1-Methyl-4-phenylpyridinium affects lipid catabolic process] which results in increased abundance of Malondialdehyde], in Mesencephalon (PMID 32763437)
- [quinalphos affects lipid catabolic process] which results in increased abundance of Malondialdehyde, in Testis (PMID 34014595)
- [Radon affects lipid catabolic process] which results in increased abundance of Malondialdehyde, in Lung (PMID 33107683)
- resolvin D1 analog inhibits the reaction [[Paraquat affects lipid catabolic process] which results in increased abundance of Malondialdehyde], in Lung (PMID 30571954)
- resolvin D1 analog inhibits the reaction [[Paraquat affects lipid catabolic process] which results in increased abundance of Malondialdehyde], in Kidney (PMID 30562684)
- [Resveratrol co-treated with Tetracyclines] inhibits the reaction [[Paraquat affects lipid catabolic process] which results in increased abundance of Malondialdehyde], in Brain (PMID 28090784)
- [Resveratrol co-treated with Tetracyclines] inhibits the reaction [[Paraquat affects lipid catabolic process] which results in increased abundance of Malondialdehyde], in Liver (PMID 28090784)
- [Resveratrol co-treated with Tetracyclines] inhibits the reaction [[Paraquat affects lipid catabolic process] which results in increased abundance of Malondialdehyde], in Lung (PMID 28090784)
- Resveratrol inhibits the reaction [[Acrolein affects lipid catabolic process] which results in increased abundance of Malondialdehyde], in Insulin-Secreting Cells, Cell Line (PMID 34813903)
- Resveratrol inhibits the reaction [[Paraquat affects lipid catabolic process] which results in increased abundance of Malondialdehyde], in Brain (PMID 28090784)
- Resveratrol inhibits the reaction [[Paraquat affects lipid catabolic process] which results in increased abundance of Malondialdehyde], in Liver (PMID 28090784)
- Resveratrol inhibits the reaction [[Paraquat affects lipid catabolic process] which results in increased abundance of Malondialdehyde], in Lung (PMID 28090784)
- Resveratrol inhibits the reaction [[titanium dioxide results in increased lipid catabolic process] which results in increased abundance of Malondialdehyde], in Serum (PMID 31298478)
- Resveratrol inhibits the reaction [[titanium dioxide results in increased lipid catabolic process] which results in increased abundance of Malondialdehyde], in Liver (PMID 31298478)
- rhodioloside inhibits the reaction [[furan affects lipid catabolic process] which results in increased abundance of Malondialdehyde], in Liver (PMID 34450210)
- rhodioloside inhibits the reaction [[Streptozocin results in increased lipid catabolic process] which results in increased abundance of Malondialdehyde], in Testis (PMID 31682803)
- Rosiglitazone inhibits the reaction [[Acrolein affects lipid catabolic process] which results in increased abundance of Malondialdehyde], in Insulin-Secreting Cells, Cell Line (PMID 34813903)
- [Rotenone affects lipid catabolic process] which results in increased abundance of Malondialdehyde, in Brain (PMID 31820278)
- [[Rotenone co-treated with Particulate Matter] affects lipid catabolic process] which results in increased abundance of Malondialdehyde, in Substantia Nigra (PMID 33823232)
- S-allylcysteine inhibits the reaction [[[Lipopolysaccharides co-treated with Galactosamine] affects lipid catabolic process] which results in increased abundance of Malondialdehyde], in Liver (PMID 32453893)
- [sarpogrelate co-treated with Carbidopa] inhibits the reaction [[Cisplatin affects lipid catabolic process] which results in increased abundance of Malondialdehyde], in Kidney (PMID 34560070)
- sarpogrelate inhibits the reaction [[Cisplatin affects lipid catabolic process] which results in increased abundance of Malondialdehyde], in Kidney (PMID 34560070)
- [Scopolamine results in increased lipid catabolic process] which results in increased abundance of Malondialdehyde, in Hippocampus (PMID 31077737)
- SESN2 protein inhibits the reaction [[phenylhydrazine results in increased lipid catabolic process] which results in increased abundance of Malondialdehyde], in Liver (PMID 31323261)
- [Silicon Dioxide affects lipid catabolic process] which results in increased abundance of Malondialdehyde, in Lung (PMID 33428986)
- Silymarin inhibits the reaction [[Carbon Tetrachloride affects lipid catabolic process] which results in increased abundance of Malondialdehyde], in Liver (PMID 32956689)
- Sirolimus inhibits the reaction [[[Rotenone co-treated with Particulate Matter] affects lipid catabolic process] which results in increased abundance of Malondialdehyde], in Substantia Nigra (PMID 33823232)
- SMARCA4A protein inhibits the reaction [[Glucose affects lipid catabolic process] which results in increased abundance of Malondialdehyde], in Podocytes, Cell Line, Transformed (PMID 33270355)
- [sodium arsenite affects lipid catabolic process] which results in increased abundance of Malondialdehyde, in Cerebral Cortex (PMID 33497687)
- [sodium arsenite affects lipid catabolic process] which results in increased abundance of Malondialdehyde, in Epidermal Cells, Cell Line (PMID 31139082)
- [sodium arsenite affects lipid catabolic process] which results in increased abundance of Malondialdehyde, in Leydig Cells, Cell Line (PMID 30207182)
- [sodium arsenite affects lipid catabolic process] which results in increased abundance of Malondialdehyde, in Sertoli Cells, Cell Line (PMID 30207182)
- [[sodium arsenite co-treated with Arsenic] affects lipid catabolic process] which results in increased abundance of Malondialdehyde, in Testis (PMID 33410021)
- [sodium arsenite results in increased abundance of Arsenic] promotes the reaction [[[Sodium Fluoride results in increased abundance of Fluorides] which affects lipid catabolic process] which results in increased abundance of Malondialdehyde], in Leydig Cells, Cell Line (PMID 35714946)
- [sodium arsenite results in increased abundance of Arsenic] promotes the reaction [[[Sodium Fluoride results in increased abundance of Fluorides] which affects lipid catabolic process] which results in increased abundance of Malondialdehyde], in Sertoli Cells, Cell Line (PMID 35714946)
- [[sodium arsenite results in increased abundance of Arsenic] which affects lipid catabolic process] which results in increased abundance of Malondialdehyde, in Kidney (PMID 33148380)
- [[sodium arsenite results in increased abundance of Arsenic] which affects lipid catabolic process] which results in increased abundance of Malondialdehyde, in Leydig Cells, Cell Line (PMID 35714946)
- [[sodium arsenite results in increased abundance of Arsenic] which affects lipid catabolic process] which results in increased abundance of Malondialdehyde, in Sertoli Cells, Cell Line (PMID 35714946)
- [[[sodium arsenite results in increased abundance of Arsenic] which co-treated with biochanin A] affects lipid catabolic process] which results in decreased abundance of Malondialdehyde, in Kidney (PMID 33410021)
- [[[sodium arsenite results in increased abundance of Arsenic] which co-treated with biochanin A] affects lipid catabolic process] which results in decreased abundance of Malondialdehyde, in Lung (PMID 33410021)
- [[[sodium arsenite results in increased abundance of Arsenic] which co-treated with epigallocatechin gallate] affects lipid catabolic process] which results in decreased abundance of Malondialdehyde, in Kidney (PMID 33410021)
- [[[sodium arsenite results in increased abundance of Arsenic] which co-treated with epigallocatechin gallate] affects lipid catabolic process] which results in decreased abundance of Malondialdehyde, in Lung (PMID 33410021)
- [[[sodium arsenite results in increased abundance of Arsenic] which co-treated with Phloretin] affects lipid catabolic process] which results in decreased abundance of Malondialdehyde, in Liver (PMID 33410021)
- [[Sodium Fluoride results in increased abundance of Fluorides] which affects lipid catabolic process] which results in increased abundance of Malondialdehyde, in Leydig Cells, Cell Line (PMID 35714946)
- [[Sodium Fluoride results in increased abundance of Fluorides] which affects lipid catabolic process] which results in increased abundance of Malondialdehyde, in Sertoli Cells, Cell Line (PMID 35714946)
- [Sodium Glutamate results in increased lipid catabolic process] which results in increased abundance of Malondialdehyde, in Muscle, Skeletal (PMID 29679905)
- [Sodium Glutamate results in increased lipid catabolic process] which results in increased abundance of Malondialdehyde, in Brain (PMID 22447225)
- [[Streptozocin co-treated with Dietary Fats] affects lipid catabolic process] which results in increased abundance of Malondialdehyde, in Liver (PMID 33484791)
- [Streptozocin results in increased lipid catabolic process] which results in increased abundance of Malondialdehyde, in Pancreas (PMID 12477967)
- [Streptozocin results in increased lipid catabolic process] which results in increased abundance of Malondialdehyde, in Testis (PMID 31682803)
- [Sulfasalazine affects lipid catabolic process] which results in increased abundance of Malondialdehyde, in Testis (PMID 28421826)
- Sulfasalazine inhibits the reaction [[Dextran Sulfate affects lipid catabolic process] which results in increased abundance of Malondialdehyde], in Testis (PMID 28421826)
- syringin inhibits the reaction [[Ovalbumin affects lipid catabolic process] which results in increased abundance of Malondialdehyde], in Lung (PMID 33146439)
- [T-2 Toxin affects lipid catabolic process] which results in increased abundance of Malondialdehyde, in Kidney (PMID 33508416)
- Tacrine inhibits the reaction [[Scopolamine results in increased lipid catabolic process] which results in increased abundance of Malondialdehyde], in Hippocampus (PMID 31077737)
- Tea inhibits the reaction [[Sodium Glutamate results in increased lipid catabolic process] which results in increased abundance of Malondialdehyde], in Muscle, Skeletal (PMID 29679905)
- [[TEMPOL-H co-treated with Trichloroethylene] results in increased lipid catabolic process] which results in increased abundance of Malondialdehyde, in Kidney (PMID 31068537)
- Tetracyclines inhibits the reaction [[Paraquat affects lipid catabolic process] which results in increased abundance of Malondialdehyde], in Brain (PMID 28090784)
- Tetracyclines inhibits the reaction [[Paraquat affects lipid catabolic process] which results in increased abundance of Malondialdehyde], in Liver (PMID 28090784)
- Tetracyclines inhibits the reaction [[Paraquat affects lipid catabolic process] which results in increased abundance of Malondialdehyde], in Lung (PMID 28090784)
- [Tetradecanoylphorbol Acetate results in increased lipid catabolic process] which results in increased abundance of Malondialdehyde, in Ear (PMID 31351099)
- tetramethylpyrazine inhibits the reaction [[Paraquat affects lipid catabolic process] which results in increased abundance of Malondialdehyde], in Lung (PMID 30744607)
- [Thioctic Acid affects lipid catabolic process] which results in increased abundance of Malondialdehyde, in Liver (PMID 32061150)
- Thioctic Acid inhibits the reaction [[cyanoginosin LR affects lipid catabolic process] which results in increased abundance of Malondialdehyde], in Liver (PMID 32061150)
- [titanium dioxide affects lipid catabolic process] which results in increased abundance of Malondialdehyde, in Serum (PMID 31769605)
- [titanium dioxide affects lipid catabolic process] which results in increased abundance of Malondialdehyde, in Liver (PMID 31769605)
- [titanium dioxide results in increased lipid catabolic process] which results in increased abundance of Malondialdehyde, in Serum (PMID 31298478)
- [titanium dioxide results in increased lipid catabolic process] which results in increased abundance of Malondialdehyde, in Liver (PMID 31298478)
- [titanium dioxide results in increased lipid catabolic process] which results in increased abundance of Malondialdehyde, in NIH 3T3 Cells (PMID 31298478)
- trelagliptin inhibits the reaction [[Dietary Fats affects lipid catabolic process] which results in increased abundance of Malondialdehyde], in Liver (PMID 33421258)
- [tributyltin affects lipid catabolic process] which results in increased abundance of Malondialdehyde, in Placenta (PMID 33720505)
- [Trichloroethylene results in increased lipid catabolic process] which results in increased abundance of Malondialdehyde, in Kidney (PMID 31068537)
- trilobatin inhibits the reaction [[Isoflurane affects lipid catabolic process] which results in increased abundance of Malondialdehyde], in Hippocampus, Neurons, Cell Line, Transformed (PMID 32663520)
- Trimetazidine inhibits the reaction [[Folic Acid affects lipid catabolic process] which results in increased abundance of Malondialdehyde], in Kidney (PMID 35191561)
- [trimethyltin chloride affects lipid catabolic process] which affects the abundance of Malondialdehyde, in Pons (PMID 33865920)
- [trimethyltin chloride affects lipid catabolic process] which results in increased abundance of Malondialdehyde, in Cerebral Cortex (PMID 33865920)
- [trimethyltin chloride affects lipid catabolic process] which results in increased abundance of Malondialdehyde, in Cerebellum (PMID 33865920)
- [trimethyltin chloride affects lipid catabolic process] which results in increased abundance of Malondialdehyde, in Hippocampus (PMID 33865920)
- [trimethyltin chloride affects lipid catabolic process] which results in increased abundance of Malondialdehyde, in Medulla Oblongata (PMID 33865920)
- [trimethyltin chloride affects lipid catabolic process] which results in increased abundance of Malondialdehyde, in Neurons, Cell Line, Tumor (PMID 33865920)
- [tri-o-cresyl phosphate results in increased lipid catabolic process] which results in increased abundance of Malondialdehyde, in Placenta (PMID 31566301)
- [tri-o-cresyl phosphate results in increased lipid catabolic process] which results in increased abundance of Malondialdehyde, in Leydig Cells, Cell Line (PMID 27267904)
- [Valproic Acid affects lipid catabolic process] which results in increased abundance of Malondialdehyde, in Liver (PMID 33007364)
- [Valsartan affects lipid catabolic process] which results in increased abundance of Malondialdehyde, in Colon, Cell Line, Tumor (PMID 35235860)
- Valsartan promotes the reaction [[Fluorouracil affects lipid catabolic process] which results in increased abundance of Malondialdehyde], in Colon, Cell Line, Tumor (PMID 35235860)
- [Vinyl Chloride results in increased lipid catabolic process] which results in increased abundance of Malondialdehyde, in Liver (PMID 31445928)
- [Zinc Acetate results in increased abundance of Zinc] inhibits the reaction [[[lead acetate co-treated with Lead] affects lipid catabolic process] which results in increased abundance of Malondialdehyde], in Testis (PMID 34508822)
